Type: synthetic organic

Targets:
- colony stimulating factor 1 receptor [CSF1R] (inhibitor, inhibition; pIC50 8.4; human; PMID 31438996)
- fibroblast growth factor receptor 1 [FGFR1] (inhibitor, inhibition; pIC50 9.3; human; PMID 31438996)
- fibroblast growth factor receptor 2 [FGFR2] (inhibitor, inhibition; pIC50 8.9; human; PMID 31438996)
- fibroblast growth factor receptor 3 [FGFR3] (inhibitor, inhibition; pIC50 8.4; human; PMID 31438996)
- fibroblast growth factor receptor 4 [FGFR4] (inhibitor, inhibition; pIC50 7.3; human; PMID 31438996)

Ligand: segigratinib